a drug (cpd44742) in ModelSEED biochemistry

MetaCyc Drugs

Formed in:
- a drug [inside] <=> a drug [outside] (rxn58428)
- Na+ [outside] + a drug [inside] <=> Na+ [inside] + a drug [outside] (rxn58620)
- 2 H+ [inside] + a drug [inside] <=> 2 H+ [outside] + a drug [outside] (rxn58762)
- H+ [outside] + a drug [inside] <=> H+ [inside] + a drug [outside] (rxn58825)